RHEA:21800: all-trans-antheraxanthin + L-ascorbate = all-trans-zeaxanthin + L-dehydroascorbate + H2O

Left side:
- all-trans-antheraxanthin [antheraxanthin]: CHEBI:27867; formula C40H56O3, charge 0; SMILES CC1=C(/C=C/C(C)=C/C=C/C(C)=C/C=C/C=C(C)/C=C/C=C(C)/C=C/[C@@]23O[C@]2(C)C[C@@H](O)CC3(C)C)C(C)(C)C[C@H](O)C1
- L-ascorbate: CHEBI:38290; formula C6H7O6, charge -1; SMILES O=C1O[C@H]([C@@H](O)CO)C([O-])=C1O
Right side:
- all-trans-zeaxanthin [zeaxanthin]: CHEBI:27547; formula C40H56O2, charge 0; SMILES CC1=C(/C=C/C(C)=C/C=C/C(C)=C/C=C/C=C(C)/C=C/C=C(C)/C=C/C2=C(C)C[C@@H](O)CC2(C)C)C(C)(C)C[C@H](O)C1
- L-dehydroascorbate: CHEBI:58539; formula C6H5O6, charge -1; SMILES O=C1O[C-]([C@@H](O)CO)C(=O)C1=O
- H2O [water]: CHEBI:15377; formula H2O, charge 0; SMILES O
Reaction SMILES (left to right): CC1=C(/C=C/C(C)=C/C=C/C(C)=C/C=C/C=C(C)/C=C/C=C(C)/C=C/[C@@]23O[C@]2(C)C[C@@H](O)CC3(C)C)C(C)(C)C[C@H](O)C1.[H][C@]1([C@@H](O)CO)OC(=O)C(O)=C1[O-]>>CC1=C(/C=C/C(C)=C/C=C/C(C)=C/C=C/C=C(C)/C=C/C=C(C)/C=C/C2=C(C)C[C@@H](O)CC2(C)C)C(C)(C)C[C@H](O)C1.O=C1O[C-]([C@@H](O)CO)C(=O)C1=O.[H]O[H]
Status: approved, chemically balanced.
Cross-references: MetaCyc RXN-7985; KEGG R07179
Comment: RHEA:21800 part of RHEA:32371 Published in: "Chemical and mutational modification of histidines in violaxanthinde-epoxidase from Spinacia oleracea." Emanuelsson A.K., Eskling M., Aakerlund H.-E. Physiol. Plantarum 119:97-104(2003)

Enzymes curated in Swiss-Prot (1 proteins, 1 organisms):
- Lactuca sativa (Garden lettuce): VDE1, Violaxanthin de-epoxidase, chloroplastic (Q40251; experimental; PMID:8692813)

Literature: PMID:8692813
